Reaction: sulfate + Chondroitin sulfate C (GalNAc6S-GlcA), degradation product 5 = Chondroitin sulfate D (GlcNAc6S-GlcA2S), degradation product 6 + H2O
Not balanced or not checked.
Compounds:
- sulfate (MNXM58; chebi:16189), O4S, charge -2, SMILES O=S(=O)([O-])[O-]
- Chondroitin sulfate C (GalNAc6S-GlcA), degradation product 5 (MNXM7173; biggM:cs_c_deg5)
- Chondroitin sulfate D (GlcNAc6S-GlcA2S), degradation product 6 (MNXM8408; biggM:cs_d_deg6)
- H2O (WATER; mnx:WATER), H2O, charge 0, SMILES [H]O[H]

The same reaction in each source database:
- BiGG: Chondroitin sulfate C (GalNAc6S-GlcA), degradation product 5 + H+ + Sulfate = Chondroitin sulfate D (GlcNAc6S-GlcA2S), degradation product 6 + H2O H2O

Names: Glucuronate-2-sulfatase, lysosomal

Source identifiers: BiGG S2TASE5ly
MetaNetX MNXR104163
